# band 4.1-like protein 4B
KEGG ortholog K21111
Symbol: EPB41L4B, EHM2, LULU2

## Pathways
Tight junction (map04530)

## Functional classification
KEGG Orthology (KO) > Brite Hierarchies > Protein families: signaling and cellular processes > Domain-containing proteins not elsewhere classified
Domain-containing proteins not elsewhere classified > Other domain-containing proteins > FERM domain-containing proteins

## Genes in model organisms
Homo sapiens (human): EPB41L4B
Mus musculus (house mouse): Epb41l4b
Rattus norvegicus (rat): Epb41l4b
Danio rerio (zebrafish): epb41l4b

## References
Shimizu K et al. Molecular cloning of a novel NF2/ERM/4.1 superfamily gene, ehm2, that is expressed in high-metastatic K1735 murine melanoma cells. Genomics 65:113-20 (2000) doi:10.1006/geno.2000.6154
